Kinetic measurements of one enzymatic reaction
Mycobacterium tuberculosis: dTMP kinase (EC 2.7.4.9), tmk (P9WKE1). Source: Thymidylate kinase of Mycobacterium tuberculosis: a chimera sharing properties common to eukaryotic and bacterial enzymes (PMID 11369858).
  forward direction; recombinant; pH 7.4, 30 °C; concentration(5-I-dUMP) 5e-05 to 0.0036 M, concentration(ATP) 0.0005 M, Km(5-I-dUMP) 0.00014 M, Vmax 0.0001243 mol s^-1 g^-1

Reaction: ATP + 5-I-dUMP <-> ADP + 5-I-dUDP (SABIO-RK)